ICOSLG (inducible T-cell co-stimulator ligand)
Signalling relations curated in SPIKE. Organism: Homo sapiens.

Interacts with: ICOS [PMID 10657606]